RNA endonuclease (SEN2deltaEx8, SEN54, CLP1)

Organism: Homo sapiens

Subunits:
Polyribonucleotide 5'-hydroxyl-kinase Clp1 (CLP1, UniProt Q92989), EC 2.7.1.78. Polynucleotide kinase that can phosphorylate the 5'-hydroxyl groups of double-stranded RNA (dsRNA), single-stranded RNA (ssRNA), double-stranded DNA (dsDNA) and double-stranded DNA:RNA hybrids. dsRNA is phosphorylated more efficiently than dsDNA, and the RNA component of a DNA:RNA hybrid is phosphorylated more efficiently than the DNA component. Plays a key role in both tRNA splicing and mRNA 3'-end formation. Component of the tRNA splicing endonuclease complex: phosphorylates the 5'-terminus of the tRNA 3'-exon during tRNA splicing; this phosphorylation event is a prerequisite for the subsequent ligation of the two exon halves and the production of a mature tRNA (PubMed:24766809, PubMed:24766810). Its role in tRNA splicing and maturation is required for cerebellar development (PubMed:24766809, PubMed:24766810). Component of the pre-mRNA cleavage complex II (CF-II), which seems to be required for mRNA 3'-end formation. Also phosphorylates the 5'-terminus of exogenously introduced short interfering RNAs (siRNAs), which is a necessary prerequisite for their incorporation into the RNA-induced silencing complex (RISC). However, endogenous siRNAs and microRNAs (miRNAs) that are produced by the cleavage of dsRNA precursors by DICER1 already contain a 5'-phosphate group, so this protein may be dispensible for normal RNA-mediated gene silencing.
tRNA-splicing endonuclease subunit Sen2 (TSEN2, UniProt Q8NCE0), EC 4.6.1.16. Constitutes one of the two catalytic subunit of the tRNA-splicing endonuclease complex, a complex responsible for identification and cleavage of the splice sites in pre-tRNA. It cleaves pre-tRNA at the 5'- and 3'-splice sites to release the intron. The products are an intron and two tRNA half-molecules bearing 2',3'-cyclic phosphate and 5'-OH termini. There are no conserved sequences at the splice sites, but the intron is invariably located at the same site in the gene, placing the splice sites an invariant distance from the constant structural features of the tRNA body. Isoform 1 probably carries the active site for 5'-splice site cleavage. The tRNA splicing endonuclease is also involved in mRNA processing via its association with pre-mRNA 3'-end processing factors, establishing a link between pre-tRNA splicing and pre-mRNA 3'-end formation, suggesting that the endonuclease subunits function in multiple RNA-processing events. Isoform 2 is responsible for processing a yet unknown RNA substrate. The complex containing isoform 2 is not able to cleave pre-tRNAs properly, although it retains endonucleolytic activity.
tRNA-splicing endonuclease subunit Sen54 (TSEN54, UniProt Q7Z6J9). Non-catalytic subunit of the tRNA-splicing endonuclease complex, a complex responsible for identification and cleavage of the splice sites in pre-tRNA. It cleaves pre-tRNA at the 5' and 3' splice sites to release the intron. The products are an intron and two tRNA half-molecules bearing 2',3' cyclic phosphate and 5'-OH termini. There are no conserved sequences at the splice sites, but the intron is invariably located at the same site in the gene, placing the splice sites an invariant distance from the constant structural features of the tRNA body. The tRNA splicing endonuclease is also involved in mRNA processing via its association with pre-mRNA 3'-end processing factors, establishing a link between pre-tRNA splicing and pre-mRNA 3'-end formation, suggesting that the endonuclease subunits function in multiple RNA-processing events.